MNXR170713: reaction in the MetaNetX namespace

Reaction: 1,2-di-(9Z-octadecenoyl)-sn-glycero-3-phosphocholine + 1,2-ditetradecanoyl-sn-glycerol = 1,2-ditetradecanoyl-sn-glycero-3-phosphocholine + 1,2-di-(9Z-octadecenoyl)-sn-glycerol
Mass and charge balanced.
Compounds:
- 1,2-di-(9Z-octadecenoyl)-sn-glycero-3-phosphocholine (MNXM1364449; chebi:74669), C44H84NO8P, charge 0, SMILES CCCCCCCC/C=C\CCCCCCCC(=O)OC[C@H](COP(=O)([O-])OCC[N+](C)(C)C)OC(=O)CCCCCCC/C=C\CCCCCCCC
- 1,2-ditetradecanoyl-sn-glycerol (MNXM6584; chebi:80651), C31H60O5, charge 0, SMILES CCCCCCCCCCCCCC(=O)OC[C@H](CO)OC(=O)CCCCCCCCCCCCC
- 1,2-ditetradecanoyl-sn-glycero-3-phosphocholine (MNXM1371843; chebi:45240), C36H72NO8P, charge 0, SMILES CCCCCCCCCCCCCC(=O)OC[C@H](COP(=O)([O-])OCC[N+](C)(C)C)OC(=O)CCCCCCCCCCCCC
- 1,2-di-(9Z-octadecenoyl)-sn-glycerol (MNXM741599; chebi:52333), C39H72O5, charge 0, SMILES CCCCCCCC/C=C\CCCCCCCC(=O)OC[C@H](CO)OC(=O)CCCCCCC/C=C\CCCCCCCC

The same reaction in each source database:
- Rhea 56412: 1,2-ditetradecanoyl-sn-glycero-3-phosphocholine + 1,2-di-(9Z-octadecenoyl)-sn-glycerol = 1,2-ditetradecanoyl-sn-glycerol + 1,2-di-(9Z-octadecenoyl)-sn-glycero-3-phosphocholine
